EC 2.7.1.59: N-acetylglucosamine kinase (BRENDA) (part 1 of 2)
Reaction: ATP + N-acetyl-D-glucosamine = ADP + N-acetyl-D-glucosamine 6-phosphate
Class: Transferases > Transferring phosphorus-containing groups > Phosphotransferases with an alcohol group as acceptor
Synonyms: 2-acetylamino-2-deoxy-D-glucose kinase, acetylaminodeoxyglucokinase, acetylglucosamine kinase(phosphorylating), ATP:2-acetylamino-2-deoxy-D-glucose 6-phosphotransferase, CaNag5p, GlcNAc kinase, Hxk1, MurK, N-acetyl-D-glucosamine kinase, N-acetylglucosamine kinase, N-acetylmuramic acid/N-acetylglucosamine kinase, NAG5, NagK
BRENDA pathways: glycogen metabolism; glycolysis; metabolism of amino sugars and derivatives
KEGG pathways: Amino sugar and nucleotide sugar metabolism; Biosynthesis of secondary metabolites; Starch and sucrose metabolism; Streptomycin biosynthesis
MetaCyc pathways: 1,3-propanediol biosynthesis (engineered); Bifidobacterium shunt; CMP-N-acetylneuraminate biosynthesis I (eukaryotes); GDP-alpha-D-glucose biosynthesis; N-acetyl-D-galactosamine degradation; N-acetylglucosamine degradation II; N-acetylneuraminate and N-acetylmannosamine degradation I; UDP-N-acetyl-D-galactosamine biosynthesis II; UDP-N-acetyl-D-glucosamine biosynthesis II; chitin derivatives degradation; glucose and glucose-1-phosphate degradation; glycogen degradation I; glycogen degradation II; glycolysis III (from glucose); heterolactic fermentation; sucrose biosynthesis II; sucrose degradation III (sucrose invertase); trehalose degradation I (low osmolarity); trehalose degradation II (cytosolic); trehalose degradation IV; trehalose degradation V

Weidanz, J.A.; Campbell, P.; Moore, D.; deLucas, L.J.; Roden, L.; Thompson, J.N.; Vezza, P. N-Acetylglucosamine kinase and N-acetylglucosamine 6-phosphate deacetylase in normal human erythrocytes and Plasmodium falciparum (1996), Br. J. Haematol., 95, 645-653.
Organisms: Homo sapiens, Plasmodium falciparum
Protein: malaria parasite [Plasmodium falciparum]
Natural substrates and products: ATP + N-acetyl-D-glucosamine -> ADP + N-acetyl-D-glucosamine 6-phosphate [Homo sapiens, Plasmodium falciparum]
Metals and ions: Mg2+ (required) [Homo sapiens, Plasmodium falciparum]
Inhibitors (-): N-acetyl-D-glucosamine 6-phosphate [Homo sapiens, Plasmodium falciparum]
KM: 0.089 mM for N-acetyl-D-glucosamine (37°C, pH 7.5) [Homo sapiens]
Specific activity: 0.00009 µmol/min/mg (37°C, pH 7.5) [Homo sapiens]; 0.00012 µmol/min/mg (37°C, pH 7.5) [Plasmodium falciparum]
Source tissue: erythrocyte [Homo sapiens]

Barkulis, S.S. N-Acetyl-D-glucosamine kinase. I. Steptococcus pyrogenes (1966), Methods Enzymol., 9, 415-420.
Organisms: Streptococcus pyogenes, Streptococcus pyogenes 523
Protein: serotype 14 [Streptococcus pyogenes, Streptococcus pyogenes 523]
Natural substrates and products: ATP + N-acetyl-D-glucosamine -> ADP + N-acetyl-D-glucosamine 6-phosphate [Streptococcus pyogenes, Streptococcus pyogenes 523]
Substrates and products: ATP + D-glucose -> ADP + D-glucose 6-phosphate (at equal rate than N-acetyl-D-glucosamine) [Streptococcus pyogenes, Streptococcus pyogenes 523]; D-fructose, D-mannose, D-maltose, D-galactose, N-acetyl-D-galactosamine, N-acetyl-D-mannosamine do not serve as substrates [Streptococcus pyogenes, Streptococcus pyogenes 523]
Activators (+): cysteine (reverses inhibition with p-hydroxymercuribenzoate) [Streptococcus pyogenes]
Inhibitors (-): D-glucose (competitive with N-acetyl-D-glucosamine) [Streptococcus pyogenes]; N-acetyl-D-glucosamine (competitive with glucose) [Streptococcus pyogenes]; p-hydroxymercuribenzoate (no protection by substrate, protection but not reversal of inhibition by thioethanol, complete inhibition above 0.00125 mM, cysteine reverses inhibition) [Streptococcus pyogenes]
Ki: 0.0009 mM for N-acetyl-D-glucosamine (for reaction with glucose, 30°C, pH 7.4) [Streptococcus pyogenes]; 0.0018 mM for D-glucose (for reaction with N-acetyl-D-glucosamine, 30°C, pH 7.4) [Streptococcus pyogenes]
KM: 0.00077 mM for N-acetyl-D-glucosamine (30°C, pH 7.4) [Streptococcus pyogenes]; 0.0011 mM for D-glucose (30°C, pH 7.4) [Streptococcus pyogenes]
Specific activity: 250 µmol/min/mg (purified enzyme, 30°C, pH 7.4) [Streptococcus pyogenes]
pH optimum: 7-8 (strongly decreasing activity outside this range) [Streptococcus pyogenes]
Thermal stability: 60 °C (25% loss of activity within 1 min in presence of 13% ammonium sulfate, stable for 1 h in presence of ammonium sulfate and substrate) [Streptococcus pyogenes]; 70 °C (complete inactivation with 1 min) [Streptococcus pyogenes]
Stability: ammonium sulfate partially stabilizes against temperature inactivation [Streptococcus pyogenes]; dialysis at 4°C for 17 h against 0.005 M Tris buffer, pH 7.6, 92% loss of activity, 33% loss of activity in presence of 0.1 M N-acetyl-D-glucosamine or glucose, stable in presence of 0.2 M or 2.5 [Streptococcus pyogenes]; substrate at 0.2 M stabilizes, unstable in absence of substrate at 4°C [Streptococcus pyogenes]
Storage: -25°C, stable for several months [Streptococcus pyogenes]

Asensio, C.; Ruiz-Amil, M. N-Acetyl-D-glucosamine kinase. II. Escherichia coli (1966), Methods Enzymol., 9, 421-425.
Organisms: Escherichia coli
Natural substrates and products: ATP + N-acetyl-D-glucosamine -> ADP + N-acetyl-D-glucosamine 6-phosphate
Substrates and products: ATP + D-glucose -> ADP + D-glucose 6-phosphate (15% of the rate with N-acetyl-D-glucosamine); ITP + N-acetyl-D-glucosamine -> IDP + N-acetyl-D-glucosamine 6-phosphate (75% of the activity with ATP); N-methyl-D-glucosamine, D-glucosamine, N-acetyl-D-galactosamine, N-acetyl-D-mannosamine do not serve as substrates, very low activities with UTP, GTP and CTP
Inhibitors (-): ADP (strong competitive inhibitor); D-glucosamine; N-Methyl-D-glucosamine
Ki: 0.001 mM for N-Methyl-D-glucosamine (37°C, pH 7.8); 0.01 mM for D-glucosamine (37°C, pH 7.8)
KM: 0.00005 mM for N-acetyl-D-glucosamine (37°C, pH 7.8); 0.00014 mM for ATP (37°C, pH 7.8); 0.00025 mM for ITP (37°C, pH 7.8); 0.005 mM for D-glucose (37°C, pH 7.8)
Specific activity: 4.6 µmol/min/mg (purified enzyme, 37°C, pH 7.8)
pH optimum: 7.5-9.5
pH stability: 9.5 (no loss of activity within 30 min at 30°C)
Thermal stability: 65 °C (heat treatment for 5 min included in purification procedure)
Storage: -20°C, stable for several months

Datta, A. Studies on hog spleen N-acetylglucosamine kinase. I. Purification and properties of N-acetylglucosamine kinase (1970), Biochim. Biophys. Acta, 220, 51-60.
Organisms: Capra hircus, Sus scrofa
Protein: hog [Sus scrofa]
Natural substrates and products: ATP + N-acetyl-D-glucosamine -> ADP + N-acetyl-D-glucosamine 6-phosphate [Sus scrofa, Capra hircus]
Substrates and products: ATP + N-acetyl-D-glucosamine -> ADP + N-acetyl-D-glucosamine 6-phosphate (highly specific) [Sus scrofa]; GTP + N-acetyl-D-glucosamine -> GDP + N-acetyl-D-glucosamine 6-phosphate (30% of the activity with ATP) [Sus scrofa]; D-fructose, D-mannose, D-maltose, D-galactose, N-acetyl-D-galactosamine, N-acetyl-D-mannosamine do not serve as substrates [Sus scrofa]; no activity with UTP, CTP, ADP or phosphoenol pyruvate [Sus scrofa]
Metals and ions: Co2+ (can partially replace Mg2+ in activation) [Sus scrofa]; Mg2+ (required) [Sus scrofa]; Mn2+ (can partially replace Mg2+ in activation) [Sus scrofa]; no activity with Ca2+, Ba2+ [Sus scrofa]
Activators (+): 2- mercaptoethanol (reverses inhibition with p-chloromercuribenzoate and loss of activity during storage) [Sus scrofa]; cysteine (reverses inhibition with p-chloroxymercuribenzoate) [Sus scrofa]
Inhibitors (-): ADP (strong competitive inhibitor) [Sus scrofa]; CTP [Sus scrofa]; diphosphate [Sus scrofa]; N-acetyl-D-glucosamine-6-phosphate (non-competitive) [Sus scrofa]; p-chloromercuribenzoate (complete inhibition at 0.4 mM; reversible with cysteine or 2-mercaptoethanol) [Sus scrofa]; phosphate [Sus scrofa]; UDP-N-acetylglucosamine [Sus scrofa]; UTP [Sus scrofa]
Ki: 0.9 mM for ADP (37°C, pH 9.0) [Sus scrofa]
KM: 1.1 mM for N-acetyl-D-glucosamine (37°C, pH 9.0) [Sus scrofa]; 1.8 mM for ATP (37°C, pH 9.0) [Sus scrofa]
Specific activity: 0.009 µmol/min/mg (spleen, 37°C, pH 9.0) [Capra hircus]; 0.025 µmol/min/mg (spleen, 37°C, pH 9.0) [Sus scrofa]; 90 µmol/min/mg (purified enzyme, 37°C, pH 9.5) [Sus scrofa]
Source tissue: brain [Sus scrofa, Capra hircus]; kidney [Sus scrofa, Capra hircus]; liver [Sus scrofa, Capra hircus]; muscle [Capra hircus]; spleen [Sus scrofa, Capra hircus]
pH optimum: 8.6-9.4 [Sus scrofa]
Thermal stability: 70 °C (complete inactivation with 2 min) [Sus scrofa]
Stability: stable to dialysis [Sus scrofa]; unstable to freezing and thawing, heat and low pH [Sus scrofa]
Storage: 4°C, 0.02 M potassium phosphate buffer, pH 7.6, 0.001 M EDTA, 0.01 M 2-mercaptoethanol, stable for at least a week [Sus scrofa]

Gindzienski, A.; Glowacka, D.; Zwierz, K. Purification and properties of N-acetylglucosamine kinase from human gastric mucosa (1974), Eur. J. Biochem., 43, 155-160.
Organisms: Homo sapiens
Natural substrates and products: ATP + N-acetyl-D-glucosamine -> ADP + N-acetyl-D-glucosamine 6-phosphate (part of glycoprotein synthesis pathway)
Substrates and products: ATP + N-acetyl-D-glucosamine -> ADP + N-acetyl-D-glucosamine 6-phosphate; ATP + N-acetyl-D-mannosamine -> ADP + N-acetyl-D-mannosamine 6-phosphate (roughly 50% of activity)
Metals and ions: Co2+ (can partially replace Mg2+ in activation); Mg2+ (required); Mn2+ (can partially replace Mg2+ in activation); slight activities with Ni2+, Zn2+, Cu2+
Inhibitors (-): p-chloromercuribenzoate (irreversible)
KM: 0.11 mM for N-acetyl-D-glucosamine (37°C, pH 8.0); 1.8 mM for ATP (37°C, pH 8.0)
Specific activity: 1.28 µmol/min/mg (purified enzyme, 37°C, pH 8.0)
Source tissue: gastric mucosa
Molecular weight: 77000 Da (gel filtration)
pH optimum: 7.8-8
pH stability: 5 (50% loss of activity within 2 min, no protection with added substrate)
Thermal stability: 60 °C (84% loss of activity within 2 min, no protection with added substrate)
Stability: unstable to dialysis and gel filtration, 0.013 mM substrate protects against inactivation
Storage: -20°C, stable for at least 6 months; 4°C, stable for at least 3 days

Datta, A. N-Acetyl-D-glucosamine kinase from hog spleen (1975), Methods Enzymol., 42c, 58-62.
Organisms: Sus scrofa
Protein: hog
Natural substrates and products: ATP + N-acetyl-D-glucosamine -> ADP + N-acetyl-D-glucosamine 6-phosphate (involved in UDP-N-acetylglucosamine formation)
Substrates and products: ATP + N-acetyl-D-glucosamine -> ADP + N-acetyl-D-glucosamine 6-phosphate; GTP + N-acetyl-D-glucosamine -> GDP + N-acetyl-D-glucosamine 6-phosphate (30% of the activity with ATP)
Metals and ions: Co2+ (can partially replace Mg2+ in activation); Mg2+ (required); Mn2+ (can partially replace Mg2+ in activation); no activity with Ca2+, Ba2+
Activators (+): 2- mercaptoethanol; cysteine (reverses inhibition with p-chloroxymercuribenzoate)
Inhibitors (-): CTP; diphosphate; N-acetyl-D-glucosamine-6-phosphate (non-competitive); p-chloromercuribenzoate (reversible with cysteine or 2-mercaptoethanol); phosphate; UDP-N-acetylglucosamine; UTP
KM: 1.1 mM for N-acetyl-D-glucosamine (37°C, pH 9.0); 1.8 mM for ATP (37°C, pH 9.0)
Specific activity: 90 µmol/min/mg (purified enzyme, 37°C, pH 9.5)
Source tissue: spleen
pH optimum: 8.6-9.4
Thermal stability: 70 °C (50% loss of activity within 2 min)
Stability: unstable to freezing and thawing, heat and low pH
Storage: 4°C, 0.02 M potassium phosphate buffer, pH 7.6, 0.001 M EDTA, 0.01 M 2-mercaptoethanol, stable for at least a week

Rai, Y.P.; Singh, B.; Elango, N.; Datta, A. Purification and some properties of inducible N-acetylglucosamine kinase from Candida albicans (1980), Biochim. Biophys. Acta, 614, 350-356.
Organisms: Candida albicans
Natural substrates and products: ATP + N-acetyl-D-glucosamine -> ADP + N-acetyl-D-glucosamine 6-phosphate (first reaction of inducible N-acetylglucosamine catabolic pathway, enables organism to grow on N-acetylglucosamine as sole carbon source)
Substrates and products: ATP + N-acetyl-D-glucosamine -> ADP + N-acetyl-D-glucosamine 6-phosphate (highly specific); CTP + N-acetyl-D-glucosamine -> CDP + N-acetyl-D-glucosamine 6-phosphate; dATP + N-acetyl-D-glucosamine -> dADP + N-acetyl-D-glucosamine 6-phosphate
Metals and ions: Ba2+ (can partially replace Mg2+ in activation); Ca2+ (can partially replace Mg2+ in activation); Co2+ (can partially replace Mg2+ in activation); Mg2+ (required); Mn2+ (can partially replace Mg2+ in activation)
Inhibitors (-): N-ethylmaleimide; p-chloromercuribenzoate
KM: 1.33 mM for N-acetyl-D-glucosamine (30°C, pH 7.6); 1.82 mM for ATP (30°C, pH 7.6)
Specific activity: 9.5 µmol/min/mg (purified enzyme, 30°C, pH 7.6)
Molecular weight: 75000 Da (gel filtration)
pH optimum: 7-8
Thermal stability: 65 °C (complete inactivation with 2 min)
Stability: stable to dialysis; unstable to freezing and thawing, heat and low pH
Storage: 0-2°C, 20 mM potassium phosphate, pH 7.6, 1 mM EDTA, 10 mM 2-mercaptoethanol, stable for at least 1 week

Allen, M.B.; Walker, D.G. Kinetic characterization of N-acetyl-D-glucosamine kinase from rat liver and kidney (1980), Biochem. J., 185, 577-582.
Organisms: Rattus norvegicus
Natural substrates and products: ATP + N-acetyl-D-glucosamine -> ADP + N-acetyl-D-glucosamine 6-phosphate
Substrates and products: ATP + D-glucose -> ADP + D-glucose 6-phosphate; ATP + N-acetyl-D-mannosamine -> ADP + N-acetyl-D-mannosamine 6-phosphate (roughly 50% of activity)
Metals and ions: Mg2+ (required)
Inhibitors (-): ADP; N-acetyl-D-glucosamine (inhibits phosphorylation of D-glucose); N-acetyl-D-mannosamine (inhibits phosphorylation of D-glucose)
KM: 0.04 mM for N-acetyl-D-glucosamine (enzyme from kidney, 32°C, pH 7.5); 0.06 mM for N-acetyl-D-glucosamine (enzyme from liver, 32°C, pH 7.5); 0.1 mM for ATP (enzyme from kidney with N-acetyl-D-glucosamine as substrate, 32°C, pH 7.5); 0.1 mM for ATP (ATP in form of MgATP2-); 0.23 mM for ATP (enzyme from liver with N-acetyl-D-glucosamine as substrate, 32°C, pH 7.5); 0.23 mM for ATP (ATP in form of MgATP2-); 0.95 mM for N-acetyl-D-mannosamine (enzyme from liver, 32°C, pH 7.5); 1 mM for N-acetyl-D-mannosamine (enzyme from kidney, 32°C, pH 7.5); 410 mM for D-glucose (enzyme from kidney, 32°C, pH 7.5); 600 mM for D-glucose (enzyme from liver, 32°C, pH 7.5)
Localisation: soluble
Source tissue: kidney; liver
Subunits: dimer (postulated due to kinetic data)
pH optimum: 7.4
pH stability: 6.2-8.5 (relatively stable at pH 6.2, rapid loss of activity above pH 8.5)
Purification: from liver and kidney

Allen, M.B.; Walker, D.G. The isolation and preliminary characterization of N-acetyl-D-glucosamine kinase from rat kidney and liver (1980), Biochem. J., 185, 565-575.
Organisms: Rattus norvegicus
Natural substrates and products: ATP + N-acetyl-D-glucosamine -> ADP + N-acetyl-D-glucosamine 6-phosphate
Substrates and products: ATP + D-glucose -> ADP + D-glucose 6-phosphate (very poor substrate, 4.5% of the rate with N-acetyl-D-glucosamine); ATP + N-acetyl-D-mannosamine -> ADP + N-acetyl-D-mannosamine 6-phosphate (78% of the rate with N-acetyl-D-glucosamine); no activity with D-galactose and D-fructose, very low activities with N-acetyl-D-galactosamine: 7.6%, D-glucosamine: 11.2%, D-mannosamine: 2.7%, D-galactosamine: 2.1%, D-mannose: 4.5% and D-xylose: 2.1%
Specific activity: 39 µmol/min/mg (purified enzyme from liver, 32°C, pH 7.5); 42 µmol/min/mg (purified enzyme from kidney, 32°C, pH 7.5)
Source tissue: kidney; liver
Subunits: dimer (2 * 39000, SDS-PAGE, gel filtration)
Molecular weight: 39000 Da (SDS-PAGE, second band at 90000 Da shows no activity); 80000 Da (gel filtration)
Storage: -10°C, several months, no loss of activity

Hinderlich, S.; Nohring, S.; Weise, C.; Franke, P.; Stasche, R.; Reutter, W. Purification and characterization of N-acetylglucosamine kinase from rat liver. Comparison with UDP-N-acetylglucosamine 2-epimerase/N-acetylmannosamine kinase (1998), Eur. J. Biochem., 252, 133-139.
Organisms: Rattus norvegicus
Natural substrates and products: ATP + N-acetyl-D-glucosamine -> ADP + N-acetyl-D-glucosamine 6-phosphate
Substrates and products: ATP + N-acetyl-D-mannosamine -> ADP + N-acetyl-D-mannosamine 6-phosphate
Inhibitors (-): 5,5'-dithiobis(2-nitrobenzoic acid) (substrates partially protect against inactivation); arsenite/2,3-dimercaptopropanol (substrates partially protect against inactivation); Diamide (substrates partially protect against inactivation); iodoacetamide (substrates partially protect against inactivation); N-ethylmaleimide (substrates partially protect against inactivation); Periodate (substrates partially protect against inactivation)
KM: 0.05 mM for N-acetyl-D-glucosamine (37°C, pH 7.5); 1 mM for N-acetyl-D-mannosamine (37°C, pH 7.5)
Specific activity: 52.4 µmol/min/mg (purified enzyme, 37°C, pH 7.5)
Localisation: cytoplasm
Source tissue: liver
Subunits: dimer (2 * 39000, SDS-PAGE, gel filtration)
Molecular weight: 39000 Da (identification of 90000 Da band, found to be another protein); 39000 Da (SDS-PAGE, second band at 90000 Da shows no activity); 80000 Da (gel filtration)

Hinderlich, S.; Berger, M.; Schwarzkopf, M.; Effertz, K.; Reutter, W. Molecular cloning and characterization of murine and human N-acetylglucosamine kinase (2000), Eur. J. Biochem., 267, 3301-3308.
Organisms: Homo sapiens, Mus musculus
Protein: NAGK (Q9UJ70) [Homo sapiens]; Nagk (Q9QZ08) (sequence with additional 92 bp sequence found in lung, EMBL: AF242911) [Mus musculus]
Natural substrates and products: ATP + N-acetyl-D-glucosamine -> ADP + N-acetyl-D-glucosamine 6-phosphate [Mus musculus, Homo sapiens]
Substrates and products: ATP + N-acetyl-D-mannosamine -> ADP + N-acetyl-D-mannosamine 6-phosphate (recombinant enzyme, same rate as with N-acetyl-D-glucosamine) [Mus musculus]; D-fructose, D-mannose, D-maltose, D-galactose, N-acetyl-D-galactosamine, ribose, fucose do not serve as substrates [Mus musculus]
Inhibitors (-): N-acetyl-D-glucosamine (inhibition of activity with N-acetyl-D-mannosamine) [Mus musculus]; N-acetyl-D-mannosamine (no inhibition of activity with N-acetyl-D-glucosamine) [Mus musculus]
Specific activity: 0.137 µmol/min/mg (enzyme expressed in E. coli, 37°C, pH 7.5) [Mus musculus]; 25 µmol/min/mg (purified enzyme from E. coli, 37°C, pH 7.5) [Mus musculus]
Source tissue: brain [Mus musculus, Homo sapiens]; heart [Mus musculus, Homo sapiens]; kidney [Mus musculus, Homo sapiens]; liver [Mus musculus, Homo sapiens]; lung [Mus musculus, Homo sapiens]; present in cancer cell lines [Homo sapiens]; muscle [Mus musculus, Homo sapiens]; spleen [Mus musculus, Homo sapiens]; testis (very high activity) [Mus musculus, Homo sapiens]
Molecular weight: 41000 Da (SDS-PAGE, from E. coli) [Mus musculus]; 373000 Da (calculated from DNA sequence) [Mus musculus]; 374000 Da (calculated from DNA sequence) [Homo sapiens]
Cloning: functionally expressed in Escherichia coli BL21, active enzyme, high rate of protein expression in transfected cells, inclusion bodies [Mus musculus]
Purification: from E. coli [Mus musculus]

Yamada-Okabe, T.; Sakamori, Y.; Mio, T.; Yamada-Okabe, H. Identification and characterization of the genes for N-acetylglucosamine kinase and N-acetylglucosamine-phosphate deacetylase in the pathogenic fungus Candida albicans (2001), Eur. J. Biochem., 268, 2498-2505.
Organisms: Candida albicans, Homo sapiens
Natural substrates and products: ATP + N-acetyl-D-glucosamine -> ADP + N-acetyl-D-glucosamine 6-phosphate [Homo sapiens]; ATP + N-acetyl-D-glucosamine -> ADP + N-acetyl-D-glucosamine 6-phosphate (first reaction of inducible N-acetylglucosamine catabolic pathway, enables organism to grow on N-acetylglucosamine as sole carbon source) [Candida albicans]
Substrates and products: ATP + D-glucose -> ADP + D-glucose 6-phosphate [Candida albicans]; ATP + D-mannose -> ? [Candida albicans]; ATP + N-acetyl-D-glucosamine -> ADP + N-acetyl-D-glucosamine 6-phosphate [Candida albicans]; D-fructose, D-galactose, galactosamine, N-acetyl-D-galactosamine, mannosamine, N-acetyl-D-mannosamine do not serve as substrates [Homo sapiens, Candida albicans]
KM: 0.376 mM for N-acetyl-D-glucosamine (37°C, pH 7.5) [Candida albicans]; 0.426 mM for D-mannose (37°C, pH 7.5) [Candida albicans]; 0.445 mM for N-acetyl-D-glucosamine (37°C, pH 7.5) [Homo sapiens]; 0.483 mM for D-glucose (37°C, pH 7.5) [Candida albicans]
kcat: 0.03 s-1 for N-acetyl-D-glucosamine (37°C, pH 7.5) [Candida albicans]; 0.0325 s-1 for N-acetyl-D-glucosamine (37°C, pH 7.5) [Homo sapiens]
Cloning: functionally expressed in Escherichia coli as glutathione-S-transferase fusion protein, active enzyme [Homo sapiens, Candida albicans]
Purification: fusion protein from Escherichia coli [Homo sapiens, Candida albicans]
Names used: CaNag5p (part of cluster with 6 genes, product from gene CaNag5) [Candida albicans]; CaNag5p [Candida albicans]

Berger, M.; Chen, H.; Reutter, W.; Hinderlich, S. Structure and function of N-acetylglucosamine kinase. Identification of two active site cysteines (2002), Eur. J. Biochem., 269, 4212-4218.
Organisms: Mus musculus
Natural substrates and products: ATP + N-acetyl-D-glucosamine -> ADP + N-acetyl-D-glucosamine 6-phosphate (first enzyme of N-acetyl-D-glucosamine salvage pathway)
Substrates and products: ATP + N-acetyl-D-glucosamine -> ADP + N-acetyl-D-glucosamine 6-phosphate
KM: Km for both substrates tested for wild type and all mutant enzymes
Variants: C131S (strongly decreased activity, very low affinity for N-acetyl-D-glucosamine); C143S (strongly decreased activity, very low affinity for ATP); C211S (slightly decreased activity); C217S (decreased activity, low affinity for N-acetyl-D-glucosamine); C268S (decreased activity); C45S (very slightly decreased activity, no function in substrate binding)
Molecular weight: 39000 Da (SDS-PAGE, wild type protein); 42000 Da (SDS-PAGE, from E. coli)
Cloning: 6 point mutations in cysteine residues, expression in Escherichia coli BL21
Purification: from E. coli

Uehara, T.; Park, J.T. The N-acetyl-D-glucosamine kinase of Escherichia coli and its role in murein recycling (2004), J. Bacteriol., 186, 7273-7279.
Organisms: Escherichia coli
Protein: gene nagK
Natural substrates and products: ATP + N-acetyl-D-glucosamine -> ADP + N-acetyl-D-glucosamine 6-phosphate (enzyme is important in cell wall murein recycling, 60% of the the murein of the side wall is degraded)
Substrates and products: ATP + D-glucose -> ADP + D-glucose 6-phosphate (21% of the activity with N-acetyl-D-glucosamine); ATP + N-acetyl-D-glucosamine -> ADP + N-acetyl-D-glucosamine 6-phosphate; poor activity with mannose, galactose, glucosamine, D-mannosamine, N-acetylmannosamine, and N-acetylgalactosamine
Cofactors: ATP
Metals and ions: Mg2+
Inhibitors (-): ZnSO4
KM: 0.34 mM for N-acetyl-D-glucosamine (pH 7.8, 37°C); 0.9 mM for ATP (pH 7.8, 37°C); 37.2 mM for D-glucose (pH 7.8, 37°C)
Specific activity: 0.0183 µmol/min/mg (wild-type cell extract); 33.3 µmol/min/mg (purified native enzyme)
Localisation: cytoplasm
Variants: deletion mutants lack enzyme activity in the cytoplasm, but do not accumulate N-acetyl-D-glucosamine suggesting the existence of an alternative pathway for reutilization of N-acetyl-D-glucosamine, overview
pH optimum: 7.8 (assay at)
Temperature optimum: 37 °C (assay at)
Storage: -80°C, purified recombinant enzyme frozen in dry-ice/ethanol, fully stable for months, thawed samples retain full activity in 40% glycerol at -20°C for a few months
Cloning: DNA and amino acid sequence determination and analysis, overexpression in strain XL1-Blue
Purification: native enzyme 842fold from K12 strain MG1655 in a multistep procedure, recombinant enzyme from strain XL1-Blue
Names used: N-acetyl-D-glucosamine kinase; NagK

Weihofen, W.A.; Berger, M.; Chen, H.; Saenger, W.; Hinderlich, S. Structures of human N-acetylglucosamine kinase in two complexes with N-acetylglucosamine and with ADP/glucose: insights into substrate specificity and regulation (2006), J. Mol. Biol., 364, 388-399.
Organisms: Homo sapiens
Protein: NAGK (Q9UJ70)
Substrates and products: ATP + N-acetyl-D-glucosamine -> ADP + N-acetyl-D-glucosamine 6-phosphate
Cofactors: ATP
Subunits: homodimer (x-ray crystallography)
Crystal structure: in 100 mM HEPES (pH 7.0), 100 mM NaCl, 8% (w/v) PEG 4000 and 2 mM N-acetyl-D-glucosamine
Cloning: expressed in Escherichia coli strain BL21 (DE3)
Purification: glutathione Sepharose column chromatography, MonoQ HR 5/5 column chromatography, and Superdex75 gel filtration
Names used: GlcNAc kinase

Blume, A.; Berger, M.; Benie, A.J.; Peters, T.; Hinderlich, S. Characterization of ligand binding to N-acetylglucosamine kinase studied by STD NMR (2008), Biochemistry, 47, 13138-13146.
Organisms: Homo sapiens
Protein: NAGK (Q9UJ70)
Substrates and products: 1-O-methyl-beta-N-acetyl-glucosamine + ATP -> ?; 3,4-di-O-methyl-beta-N-acetyl-D-glucosamine + ATP -> ?; N-acetylglucosamine + ATP -> N-acetylglucosamine 6-phosphate + ADP (product: predominantely beta-N-acetylglucosamine 6-phosphate); N-butylglucosamine + ATP -> ?
Metals and ions: Mg2+ is not essential for activity
Cloning: GST fusion protein, expressed in Escherichia coli
Names used: GlcNAc kinase; N-acetylglucosamine kinase

Scarcelli, J.J.; Colussi, P.A.; Fabre, A.L.; Boles, E.; Orlean, P.; Taron, C.H. Uptake of radiolabeled GlcNAc into Saccharomyces cerevisiae via native hexose transporters and its in vivo incorporation into GPI precursors in cells expressing heterologous GlcNAc kinase (2012), FEMS Yeast Res., 12, 305-316.
Organisms: Candida albicans, no activity in Saccharomyces cerevisiae
Protein: HXK1 (Q59RG5) [Candida albicans]
Natural substrates and products: ATP + N-acetyl-D-glucosamine -> ADP + N-acetyl-D-glucosamine 6-phosphate [Candida albicans]
Cofactors: ATP [Candida albicans]
Metals and ions: Mg2+ (required) [Candida albicans]
Variants: uptake of radiolabeled GlcNAc into Saccharomyces cerevisiae via native hexose transporters and its in vivo incorporation into GPI precursors and chitin, a long polymer of unbranched beta1,4-linked GlcNAc residues and is a critical structural component ofthe yeast cell wall, in cells heterologously expressing the enzyme, overview [Candida albicans]
Cloning: expression in Saccharomyces cerevisiae strain BY4734 from the yeast PGK1 promoter leading to incorporation of exogenous GlcNAc into chitin in engineered Saccharomyces cerevisiae, which is devoid of GlcNAc kinase [Candida albicans]
Names used: GlcNAc kinase [Candida albicans]; Hxk1 [Candida albicans]; NAG5 [Candida albicans]

Reith, J.; Berking, A.; Mayer, C. Characterization of an N-acetylmuramic acid/N-acetylglucosamine kinase of Clostridium acetobutylicum (2011), J. Bacteriol., 193, 5386-5392.
Organisms: Clostridium acetobutylicum
Protein: gene murK
Natural substrates and products: ATP + N-acetyl-D-glucosamine -> ADP + N-acetyl-D-glucosamine 6-phosphate; the enzyme has a unique specificity for both amino sugars of the bacterial cell wall, N-acetylmuramic acid and N-acetylglucosamine, which are phosphorylated at the 6-hydroxyl group, see also EC 2.7.1.170, the kcat value is 1.5fold higher for the latter substrate. Neither the non-N-acetylated forms of the cell wall sugars, i.e., glucosamine and/or muramic acid, nor epimeric hexoses or 1,6-anhydro-MurNAc are substrates for the enzyme. Product identificsation by nonradioactive and radioactive TLC
Cofactors: ATP
Metals and ions: Mg2+ (required)
Inhibitors (-): EDTA (a 3fold excess of EDTA compared to the Mg2+ concentration strongly represses the MurK activity. Addition of 2 mM MgCl2 to the reaction mixture partially restores MurK activity)
KM: 0.127 mM for N-acetyl-D-glucosamine (pH 7.5, 37°C)
kcat: 65 s-1 for N-acetyl-D-glucosamine (pH 7.5, 37°C)
kcat/KM: 510.2 mM-1 s-1 for N-acetyl-D-glucosamine (pH 7.5, 37°C)
Function: evolution (the enzyme is a member of the BcrAD/BadFGlike ATPase family)
Localisation: cell wall
Subunits: x * 34329, sequence calculation
Molecular weight: 34329 Da (x * 34329, sequence calculation)
pH optimum: 7.5-9
pH range: 6.5-10.5 (half maximal activity at about pH 6.5 and pH 10.5, inactive at pH 5.0 and below)
Temperature optimum: 37 °C (assay at)
Thermal stability: 30 °C (at 30°C, the purified protein loses activity within hours of incubation, regardless of the addition of protease inhibitors)
Cloning: expression of C-terminally His6-tagged enzyme in Escherichia coli strain BL21(DE3)
Purification: recombinant C-terminally His6-tagged enzyme from Escherichia coli strain BL21(DE3) by nickel affinity chromatography
Application: analysis (the kinase is applied for high-sensitive detection of the amino sugars in cell wall preparations by radioactive phosphorylation)
Names used: GlcNAc kinase; MurK; N-acetylmuramic acid/N-acetylglucosamine kinase

Rao, K.H.; Ghosh, S.; Natarajan, K.; Datta, A. N-acetylglucosamine kinase, HXK1 is involved in morphogenetic transition and metabolic gene expression in Candida albicans (2013), PLoS ONE, 8, e53638.
Organisms: Candida albicans
Protein: gene hxk1
Natural substrates and products: ATP + N-acetyl-D-glucosamine -> ADP + N-acetyl-D-glucosamine 6-phosphate; interaction of HXK1 with histone deacetylase SIR2 under filamentation inducing conditions
Cofactors: ATP
Metals and ions: Mg2+ (required)
Function: malfunction (the homozygous hxk1 mutant H8-1-103 is constitutively filamentous and hyperfilamentous under filamentation inducing conditions); metabolism (HXK1 acts as both positive and negative regulator of transcription of genes involved in maintaining cellular homeostasis, regulatory mechanism involved in filamentation repression, overview); physiological function (HXK1 plays a crucial role in morphogenesis, GlcNAc signaling/metabolic genes expression and maintenance of various cellular functions in Candida albicans, Hxk1 is involved in the cell wall synthesis and in repression of hyphal specific genes in addition to metabolic genes. Its regulation of filamentation and GlcNAc metabolism is independent of the known classical regulators like EFG1, CPH1, RAS1, TPK2 or TUP1, regulatory mechanism involved in filamentation repression, overview)
Expression: up-regulated (HXK1 expression levels are upregulated in filamentation inducing media)
Localisation: cytoplasm; mitochondrion; nucleus
Source tissue: HXK1 expression levels are upregulated in filamentation inducing media, morphological and expression pattern analyses among wild type, hxk1 and different filamentation pathway mutants, overview
Variants: construction of a homozygous hxk1 mutant H8-1-103
Cloning: gene hxk1, expression of GFP-tagged wild-type enzyme in enzyme-deficient disruption mutant Candida albicans strain CAI4 and expression of TAP- and His-tagged HXK1 under ADH1 p in CAI-4, co-expression with histone deacetylase SIR2
Purification: recombinnat TAP- and His-tagged HXK1 by tandem affinity purification using anti-FLAG and Ni-nitrilotriacetic acid agarose
Names used: Hxk1

Islam, M.A.; Sharif, S.R.; Lee, H.; Seog, D.H.; Moon, I.S. N-acetyl-D-glucosamine kinase interacts with dynein light-chain roadblock type 1 at Golgi outposts in neuronal dendritic branch points (2015), Exp. Mol. Med., 47, e177.
Organisms: Rattus norvegicus
Natural substrates and products: ATP + N-acetyl-D-glucosamine -> ADP + N-acetyl-D-glucosamine 6-phosphate
Function: physiological function (the enzyme interacts with DYNLRB1 in primary hippocampal neurons)
Source tissue: hippocampus
Cloning: expressed in HEK-293T cells
Names used: GlcNAc kinase; N-acetyl-D-glucosamine kinase; NagK

Furo, K.; Nozaki, M.; Murashige, H.; Sato, Y. Identification of an N-acetylglucosamine kinase essential for UDP-N-acetylglucosamine salvage synthesis in Arabidopsis (2015), FEBS Lett., 589, 3258-3262.
Organisms: Arabidopsis thaliana
Natural substrates and products: ATP + N-acetyl-D-glucosamine -> ADP + N-acetyl-D-glucosamine 6-phosphate
Substrates and products: ATP + D-glucose -> ADP + D-glucose 6-phosphate; ATP + N-acetyl-D-galactosamine -> ADP + N-acetyl-D-galactosamine 6-phosphate; ATP + N-acetyl-D-glucosamine -> ADP + N-acetyl-D-glucosamine 6-phosphate (highly specific for this substrate); no activity with N-acetyl-D-mannose, D-mannose, D-galactose, and D-glucosamine
KM: 0.046 mM for N-acetyl-D-glucosamine (at pH 7.5 and 25°C); 0.152 mM for ATP (at pH 7.5 and 25°C); 0.268 mM for N-acetyl-D-galactosamine (at pH 7.5 and 25°C); 55.56 mM for D-glucose (at pH 7.5 and 25°C)
kcat: 0.161 s-1 for N-acetyl-D-galactosamine (at pH 7.5 and 25°C); 1.586 s-1 for ATP (at pH 7.5 and 25°C); 4.347 s-1 for N-acetyl-D-glucosamine (at pH 7.5 and 25°C); 6.69 s-1 for D-glucose (at pH 7.5 and 25°C)
kcat/KM: 0.12 mM-1 s-1 for D-glucose (at pH 7.5 and 25°C); 0.6 mM-1 s-1 for N-acetyl-D-galactosamine (at pH 7.5 and 25°C); 10.49 mM-1 s-1 for ATP (at pH 7.5 and 25°C); 94.77 mM-1 s-1 for N-acetyl-D-glucosamine (at pH 7.5 and 25°C)
Subunits: x * 35000, SDS-PAGE
Molecular weight: 35000 Da (x * 35000, SDS-PAGE)
Cloning: expressed in Escherichia coli M15 cells
Purification: Talon metal affinity resin column chromatography, and gel filtration
Names used: GlcNAc kinase; GNK; N-acetyl-D-glucosamine kinase